Beyond Good and Evil in the Oral Cavity: Insights into Host-Microbe Relationships Derived from Transcriptional Profiling of Gingival Cells
PMC2633067

Text mining of the figure suggests these Homo sapiens genes: INS, F2, DOCK10, APC, RHO, ABI2, PXN, VCL, CA1
